Mivobulin isethionate (USAN)
KEGG drug D05062

Properties:
Formula: C17H19N5O2. C2H6O4S
Exact mass: 451.1526
Mol weight: 451.4967

Efficacy:
Antineoplastic, Tubulin polymerization inhibitor

Pathways of the targets:
Gap junction (hsa04540)

Classification:
Target-based classification of drugs > Not elsewhere classified > Cellular process > Cytoskeleton > TUBB

Cross-references:
CAS: 126268-81-3
PubChem: 47206789
LigandBox: D05062
NIKKAJI: J1.868.485C
